Gata6: innate immunity interactions
Curated in InnateDB. Organism: Mus musculus.

Gata6 physically associates with Ctnna3 promoter (physical association; Ctnna3 DNA). chromatin immunoprecipitation assay, cardiac muscle cell, cardic muscle, PMID 15302915
Gata6 physically associates with Med1 (physical association). pull down, PMID 11724781